Organism: Mycobacterium tuberculosis H37Rv
Source: Abasy Atlas

Repressed targets (15):
- rbpA, RNA polymerase-binding protein RbpA: weak evidence
- Rv1086, (2Z,6E)-farnesyl diphosphate synthase: weak evidence
- Rv2638, hypothetical protein: weak evidence
- Rv0042c, transcriptional regulator: weak evidence
- vapB17, antitoxin VapB17: weak evidence
- lipW, esterase LipW: weak evidence
- Rv0493c, hypothetical protein: weak evidence
- pks12, polyketide synthase: weak evidence
- grcC2, polyprenyl-diphosphate synthase GrcC: weak evidence
- Rv2049c, hypothetical protein: weak evidence
- Rv1097c, membrane glycine/proline-rich protein: weak evidence
- Rv3197, ABC transporter ATP-binding protein: weak evidence
- Rv0776c, hypothetical protein: weak evidence
- Rv1085c, hemolysin-like protein: weak evidence
- prrA, two component transcriptional regulator PrrA: weak evidence

Targets with no stated sign (52):
- Rv0311, hypothetical protein: weak evidence
- bioD, ATP-dependent dethiobiotin synthetase BioD: weak evidence
- lprF, lipoprotein LprF: weak evidence
- Rv0494, HTH-type transcriptional regulator: weak evidence
- Rv1367c, hypothetical protein: weak evidence
- Rv3196A, hypothetical protein: weak evidence
- rph, ribonuclease PH: weak evidence
- Rv0420c, transmembrane protein: weak evidence
- hpt, hypoxanthine-guanine phosphoribosyltransferase: weak evidence
- nanT, sialic acid-transport integral membrane protein NanT: weak evidence
- Rv3225c, GCN5-like N-acetyltransferase: weak evidence
- Rv0634A, hypothetical protein: weak evidence
- Rv0525, hypothetical protein: weak evidence
- Rv0246, integral membrane protein: weak evidence
- Rv0502, hypothetical protein: weak evidence
- uvrD2, ATP-dependent DNA helicase UvrD: weak evidence
- moaC1, cyclic pyranopterin monophosphate synthase accessory protein: weak evidence
- furA, ferric uptake regulation protein FurA: weak evidence
- ppk, polyphosphate kinase: weak evidence
- trmB, tRNA (guanine-N(7)-)-methyltransferase: weak evidence
- Rv0449c, hypothetical protein: weak evidence
- lipY, triacylglycerol lipase Lip: weak evidence
- ppsD, phthiocerol synthesis polyketide synthase type I PpsD: weak evidence
- pstS3, phosphate ABC transporter substrate-binding lipoprotein PstS: weak evidence
- Rv2242, hypothetical protein: weak evidence
- Rv0209, hypothetical protein: weak evidence
- cmtR, HTH-type transcriptional regulator CmtR: weak evidence
- moaR1, transcriptional regulator MoaR: weak evidence
- rpsR2, 30S ribosomal protein S18: weak evidence
- mmpL1, transmembrane transport protein MmpL1: weak evidence
- Rv2281, phosphate permease: weak evidence
- Rv1339, hypothetical protein: weak evidence
- Rv3524, membrane protein: weak evidence
- ppsE, phthiocerol synthesis polyketide synthase type I PpsE: weak evidence
- Rv2250c, HTH-type transcriptional regulator: weak evidence
- Rv0454: weak evidence
- vapB42, antitoxin VapB42: weak evidence
- mce4F, Mce family protein Mce4: weak evidence
- ribD, bifunctional diaminohydroxyphosphoribosylaminopyrimidine deaminase/5-amino-6-(5-phosphoribosylamino)uracil reductase: weak evidence
- cfp30B, hypothetical protein: weak evidence
- mmaA3, methoxy mycolic acid synthase MmaA3: weak evidence
- Rv0218, transmembrane protein: weak evidence
- ureG, urease accessory protein UreG: weak evidence
- Rv1628c, hypothetical protein: weak evidence
- Rv2531c, amino acid decarboxylase: weak evidence
- vapB26, antitoxin VapB26: weak evidence
- Rv3198A, glutaredoxin protein: weak evidence
- secA2, protein translocase subunit SecA: weak evidence
- Rv2670c, hypothetical protein: weak evidence
- Rv1825, hypothetical protein: weak evidence
- nuoL, NADH-quinone oxidoreductase subunit L: weak evidence
- Rv2795c, hypothetical protein: weak evidence

Regulon: Rv0767c regulon
Regulator gene: HTH-type transcriptional regulator
